ArgR regulon
Bifidobacterium adolescentis ATCC 15703, RegPrecise 3

Biological process: Arginine biosynthesis
Effector: Arginine
Regulator family: ArgR
Regulator locus tag: BAD_0920
Regulog: ArgR - Bifidobacteriaceae
Regulator type: Transcription factor
Regulation mode: repressor (activator)
Size: 8 genes in 2 operons
Method: comparative genomics reconstruction; positions are relative to the first gene's start codon

Regulated operons:
- argG-argH. Site: ATGCATAAATATACAG at -46 (score 5.6). Genes: argG (BAD_0919): Argininosuccinate synthase (EC 6.3.4.5); argH (BAD_0918): Argininosuccinate lyase (EC 4.3.2.1).
- argC-argJ-argB-argD-argF-argR. Site: CTGCATAATTATGCAA at -33 (score 5.8). Genes: argC (BAD_0925): N-acetyl-gamma-glutamyl-phosphate reductase (EC 1.2.1.38); argJ (BAD_0924): Glutamate N-acetyltransferase (EC 2.3.1.35) / N-acetylglutamate synthase (EC 2.3.1.1); argB (BAD_0923): Acetylglutamate kinase (EC 2.7.2.8); argD (BAD_0922): Acetylornithine aminotransferase (EC 2.6.1.11) / N-succinyl-L,L-diaminopimelate aminotransferase (EC 2.6.1.17); argF (BAD_0921): Ornithine carbamoyltransferase (EC 2.1.3.3); argR (BAD_0920): Arginine metabolism transcriptional regulator ArgR, ArgR family.
